# TFF2
Organism: Homo sapiens
Protein name: Trefoil factor 2

Receptors in cell-cell communication lists:
CXCR4 (C-X-C chemokine receptor type 4): listed by ConnectomeDB2025, LIANA consensus, NicheNet v2, connectomeDB2020; secreted ligand; PMID 23183167, 19064997
MUC6 (Mucin-6): listed by CellTalkDB, LIANA consensus; PMID 26201258
FCRL4 (Fc receptor-like protein 4): listed by ConnectomeDB2025; PMID 21982860